Operon: blc
Organism: Escherichia coli K-12 MG1655
Source: RegulonDB 14.5
Location: 4377189-4377722, reverse strand
Promoter sequences: the transcription start is the capital letter

Genes in order:
1. blc (b4149): outer membrane lipocalin protein

Transcription units:
- blc, from promoter blcp (sigma38), start -23 from blc, sequence catcgggtccgaattttcggaccttttctccgcttttccttgctgtcatctacacttagaAaaaaaccagtaaggaaacat; activated by ppGpp. Weak evidence, PMID 7559452.
